Caption: Role of different isoforms of cFLIP in extrinsic apoptotic pathway. The ratio of cFLIP to procaspase-8 in cFLIP-procaspases-8 heterodimer determines cell fate. (a) High levels of cFLIPS/R/L block formation of procaspase-8 oligomer and in consequence inhibit cell death. (b) At low level of cFLIPL, cFLIPL - procaspase-8 heterodimer activates cell death.
Paper: Role of Extrinsic Apoptotic Signaling Pathway during Definitive Erythropoiesis in Normal Patients and in Patients with β-Thalassemia. Olga Raducka-Jaszul, et al. Int J Mol Sci. 2020 May;21(9):3325. PMC7246929, F3
Pathway figure: Role of different isoforms of cFLIP in extrinsic apoptotic pathway
